# Hsd3b7 (3 beta-hydroxysteroid dehydrogenase type 7, Q9EQC1), Mus musculus

Lipid metabolism enzyme curated in SwissLipids (SLP:000001322). Curated reactions: 4.

1. NAD+ + 7alpha-hydroxycholesterol => NADH + 7alpha-hydroxycholest-4-en-3-one + H+ (RHEA:11897)
2. 7alpha,25-dihydroxycholesterol + NAD+ => NADH + H+ + 7alpha,25-dihydroxy-4-cholesten-3-one (RHEA:47157)
3. (25R)-cholest-5-ene-3beta,7alpha,26-triol + NAD+ => (25R)-7alpha,26-dihydroxycholest-4-en-3-one + NADH + H+ (RHEA:47181)
4. NAD+ + (24S)-7alpha-dihydroxycholesterol => NADH + (24S)-7alpha,24-dihydroxycholest-4-en-3-one + H+ (RHEA:47201)